Heme oxygenase 2 (gene HMOX2, UniProt P30519, HMDBP00151, locus 16p13.3); also called HO-2

Organism: Homo sapiens
EC: 1.14.14.18
Location: Microsome; Endoplasmic reticulum
General function: Involved in heme oxygenase (decyclizing) activity
Specific function: Heme oxygenase cleaves the heme ring at the alpha methene bridge to form biliverdin. Biliverdin is subsequently converted to bilirubin by biliverdin reductase. Under physiological conditions, the activity of heme oxygenase is highest in the spleen, where senescent erythrocytes are sequestrated and destroyed. Heme oxygenase 2 could be implicated in the production of carbon monoxide in brain where it could act as a neurotransmitter.
Domains: Heme_oxygenase (PF01126)

Reactions
reaction R03683 (experimental data)

Associated metabolites
Heme; Carbon monoxide; Biliverdin; NADPH; FADH; FAD; Oxygen; Water; Fe2+; Iron

Pathways
Mineral absorption (map04978); Porphyrin and chlorophyll metabolism (map00860)

Gene Ontology
Biological process: small molecule metabolic process; response to oxidative stress; transmembrane transport; cellular iron ion homeostasis; response to hypoxia; heme catabolic process; heme oxidation
Cellular component: endoplasmic reticulum membrane; plasma membrane
Function: oxidoreductase activity, acting on paired donors, with incorporation or reduction of molecular oxygen; heme oxygenase (decyclizing) activity; catalytic activity; oxidoreductase activity
Molecular function: heme oxygenase (decyclizing) activity; metal ion binding
Process: metabolic process; nitrogen compound metabolic process; heme metabolic process; heme oxidation; tetrapyrrole metabolic process; porphyrin metabolic process; oxidation reduction

References
PMID 15489334, PMID 15616553, PMID 7890772, PMID 1575508, PMID 17965015